Reaction: 17-Dehydropreakuammicine hydrate <=> Akuammicine + Formate
KEGG reaction R13331

[Equation]
17-Dehydropreakuammicine hydrate <=> Akuammicine + Formate

[Compounds]
- Formate (C00058, CH2O2)
- Akuammicine (C09025, C20H22N2O2)
- 17-Dehydropreakuammicine hydrate (C22961, C21H24N2O4)

[Pathways]
- Indole alkaloid biosynthesis (map00901)
- Biosynthesis of secondary metabolites (map01110)

[Enzymes]
- (19E)-geissoschizine oxidase (EC 1.14.19.80)

[Orthologs]
- (19E)-geissoschizine oxidase (GO, K27780)

[Comment]
- spontaneous
- the last step of four-step reaction (see R13381, R13342+R13329+R13382+R13331)

[References]
- Hong B et al. Biosynthesis of strychnine. Nature 607:617-622 (2022) PMID:35794473
